Organism: Lactobacillus helveticus (strain DPC 4571)

Sub-pathway: D-ribose 5-phosphate from D-ribulose 5-phosphate (non-oxidative stage)
Step 1 of 1: Ribose-5-phosphate isomerase A, gene rpiA (lhv_0612), UniProt A8YU42, EC 5.3.1.6
  aldehydo-D-ribose 5-phosphate = D-ribulose 5-phosphate [RHEA:14657]
  Function: Catalyzes the reversible conversion of ribose-5-phosphate to ribulose 5-phosphate.
  Evidence for the pathway: by sequence model

Pathway: pentose phosphate pathway (carbohydrate degradation) in Lactobacillus helveticus (strain DPC 4571).
